LITAF: innate immunity interactions
Curated in InnateDB. Organism: Homo sapiens.

- Complex of 3 interactors (physical association; TNF dna). electrophoretic mobility shift assay, epithelial cell, osteosarcoma cell line, PMID 15793005
- STAT6 physically interacts with LITAF (physical interaction). two hybrid, PMID 15793005; pull down, PMID 15793005